sphingomyelin metabolism

Organisms with evidence: Mus musculus
Source: MetaCyc
The source copy stores no step order; order and directions below are inferred from shared metabolites.

Identifier: PWY3DJ-11281
Pathway class: Fatty Acid and Lipid Biosynthesis
Part of: sphingolipid biosynthesis (mammals)
Expected taxonomic range: Eukaryota; Bacteria

Reaction steps:
1. an N-acyl-sphingosylphosphorylcholine + H2O => a sphingosine ceramide + phosphocholine + H+ (EC 3.1.4.12; RXN-15212)
   enzyme: sphingomyelin phosphodiesterase, gene not recorded
   follows step 2
2. a sphingosine ceramide + a phosphatidylcholine => an N-acyl-sphingosylphosphorylcholine + a 1,2-diacyl-sn-glycerol (EC 2.7.8.27; RXN-15211)
   enzyme: sphingomyelin synthase [Mus musculus], encoded by Sgms2 (Q9D4B1), Sgms1 (Q8VCQ6)
3. an N-acyl-sphingosylphosphorylcholine + H2O => a fatty acid + sphingosylphosphorylcholine (EC 3.5.1.109; RXN-12339)
   enzyme: sphingomyelin deacylase, gene not recorded

Genes (2): Sgms2, Sgms1
